Drug: Diammonium glycyrrhizinate (JAN)
KEGG drug D02028

## Properties
* Formula: C42H62O16. 2NH3
* Exact mass: 856.4569
* Mol weight: 856.99

## Efficacy
* Anti-inflammatory

## Targets
* HSD11B1

## Pathways of the targets
* Steroid hormone biosynthesis (hsa00140)

## Classification
* Risk category of Japanese OTC drugs > Third-class OTC drugs > Inorganic and organic chemicals > Glycyrrhizin
* Target-based classification of drugs > Enzymes > Oxidoreductases (EC1) > Dehydrogenases > HSD11B1

## Comment
* Chemical structure group: DG03217

## Cross-references
* CAS: 79165-06-3
* PubChem: 7849090
* LigandBox: D02028
